One subsystem of hanpo-GEM, a genome-scale metabolic model of Ogataea polymorpha: 29 reactions and 24 genes.

reaction | equation | compartment | EC | gene rule | PMID
1-pyrroline-5-carboxylate dehydrogenase | 1-pyrroline-5-carboxylate + 2 H2O + NAD ⇌ H+ + L-glutamate + NADH | mitochondrion | 1.2.1.88 | Hanpo2_101511 | 387737
aspartate transaminase | L-glutamate + oxaloacetate → 2-oxoglutarate + L-aspartate | mitochondrion | 2.6.1.1 | Hanpo2_15884 or Hanpo2_96725 | 1482685
L-alanine transaminase | 2-oxoglutarate + L-alanine ⇌ L-glutamate + pyruvate | mitochondrion | 2.6.1.2 | Hanpo2_13274 | -
L-erythro-4-hydroxyglutamate:2-oxoglutarate aminotransferase | 2-oxoglutarate + erythro-4-hydroxy-L-glutamic acid → 4-hydroxy-2-oxoglutarate + L-glutamate | mitochondrion | 2.6.1.1 | Hanpo2_15884 or Hanpo2_96725 | -
adenylosuccinate lyase (AICAR) | 5'-phosphoribosyl-4-(N-succinocarboxamide)-5-aminoimidazole → AICAR + fumarate | cytoplasm | 4.3.2.2 | Hanpo2_16362 | -
adenylosuccinate lyase | adenylo-succinate ⇌ AMP + fumarate | cytoplasm | 4.3.2.2 | Hanpo2_16362 | -
argininosuccinate lyase | (N(omega)-L-arginino)succinic acid ⇌ fumarate + L-arginine | cytoplasm | 4.3.2.1 | Hanpo2_83337 | -
adenylosuccinate synthase | GTP + IMP + L-aspartate → adenylo-succinate + GDP + 2 H+ + phosphate | cytoplasm | 6.3.4.4 | Hanpo2_15693 | -
alanine glyoxylate aminotransferase | glyoxylate + L-alanine → L-glycine + pyruvate | cytoplasm | 2.6.1.44 | Hanpo2_99179 | -
argininosuccinate synthase | ATP + L-aspartate + L-citrulline ⇌ (N(omega)-L-arginino)succinic acid + AMP + diphosphate + H+ | cytoplasm | 6.3.4.5 | Hanpo2_16610 | 35347
L-1-pyrroline-3-hydroxy-5-carboxylate dehydrogenase | 1-pyrroline-3-hydroxy-5-carboxylic acid + 2 H2O + NAD ⇌ erythro-4-hydroxy-L-glutamic acid + H+ + NADH | mitochondrion | 1.2.1.88 | Hanpo2_101511 | -
L-4-hydroxyglutamate semialdehyde dehydrogenase | H2O + L-4-hydroxyglutamic semialdehyde + NAD ⇌ erythro-4-hydroxy-L-glutamic acid + 2 H+ + NADH | mitochondrion | 1.2.1.88 | Hanpo2_101511 | -
4-aminobutyrate transaminase | 2-oxoglutarate + gamma-aminobutyrate → L-glutamate + succinic semialdehyde | cytoplasm | 2.6.1.19 | Hanpo2_92900 | 10590462
aspartate transaminase | 2-oxoglutarate + L-aspartate ⇌ L-glutamate + oxaloacetate | cytoplasm | 2.6.1.1 | Hanpo2_15884 or Hanpo2_96725 | 1859361
glutamate decarboxylase | H+ + L-glutamate → CO2 + gamma-aminobutyrate | cytoplasm | 4.1.1.15 | Hanpo2_16095 | 11031268
glutamate dehydrogenase (NAD) | H2O + L-glutamate + NAD → 2-oxoglutarate + ammonium + H+ + NADH | cytoplasm | 1.4.1.2 | Hanpo2_82333 | 14554197
glutamate dehydrogenase (NADP) | 2-oxoglutarate + ammonium + H+ + NADPH → H2O + L-glutamate + NADP(+) | cytoplasm | 1.4.1.4 | Hanpo2_92383 | -
glutamine synthetase | ammonium + ATP + L-glutamate → ADP + H+ + L-glutamine + phosphate | cytoplasm | 6.3.1.2 | Hanpo2_15336 | 9611819
asparagine synthase (glutamine-hydrolysing) | ATP + H2O + L-aspartate + L-glutamine → AMP + diphosphate + H+ + L-asparagine + L-glutamate | cytoplasm | 6.3.5.4 | Hanpo2_96855 | 9881155
carbamoyl-phosphate synthase (glutamine-hydrolysing) | 2 ATP + bicarbonate + H2O + L-glutamine → 2 ADP + carbamoyl phosphate + 2 H+ + L-glutamate + phosphate | cytoplasm | 2.1.3.2, 6.3.5.5 | (Hanpo2_102168 or Hanpo2_15212 or Hanpo2_96081) and (Hanpo2_15212 or Hanpo2_96081) and (Hanpo2_102168 or Hanpo2_96081) | -
aspartate carbamoyltransferase | carbamoyl phosphate + L-aspartate → H+ + N-carbamoyl-L-aspartate + phosphate | cytoplasm | 2.1.3.2, 6.3.5.5 | Hanpo2_102168 or Hanpo2_15212 or Hanpo2_96081 | -
glutamate synthase (NADH2) | 2-oxoglutarate + H+ + L-glutamine + NADH → 2 L-glutamate + NAD | cytoplasm | 1.4.1.14 | Hanpo2_16907 | 9657994
glutamine-fructose-6-phosphate transaminase | D-fructose 6-phosphate + L-glutamine → alpha-D-glucosamine 6-phosphate + L-glutamate | cytoplasm | 2.6.1.16 | Hanpo2_84591 | 2656689
phosphoribosylpyrophosphate amidotransferase | H2O + L-glutamine + PRPP → 5-phosphoribosylamine + diphosphate + L-glutamate | cytoplasm | 2.4.2.14 | Hanpo2_15618 | -
succinate-semialdehyde dehydrogenase (NADP) | H2O + NADP(+) + succinic semialdehyde → 2 H+ + NADPH + succinate | cytoplasm | 1.2.1.16 | Hanpo2_16609 or Hanpo2_16656 or Hanpo2_16764 | 11031268
L-erythro-4-hydroxyglutamate:2-oxoglutarate aminotransferase | 2-oxoglutarate + erythro-4-hydroxy-L-glutamic acid → 4-hydroxy-2-oxoglutarate + L-glutamate | cytoplasm | 2.6.1.1 | Hanpo2_15884 or Hanpo2_96725 | -
aspartate transaminase | 2-oxoglutarate + L-aspartate ⇌ L-glutamate + oxaloacetate | peroxisome | 2.6.1.1 | Hanpo2_15884 or Hanpo2_96725 | 9288922
tyrosine transaminase | 3-(4-hydroxyphenyl)pyruvate + L-glutamate → 2-oxoglutarate + L-tyrosine | peroxisome | 2.6.1.1 | Hanpo2_15884 or Hanpo2_96725 | -
L-erythro-4-hydroxyglutamate:2-oxoglutarate aminotransferase | 2-oxoglutarate + erythro-4-hydroxy-L-glutamic acid → 4-hydroxy-2-oxoglutarate + L-glutamate | peroxisome | 2.6.1.1 | Hanpo2_15884 or Hanpo2_96725 | -

Genes: Hanpo2_101511, Hanpo2_92900, Hanpo2_16362, Hanpo2_15693, Hanpo2_99179, Hanpo2_83337, Hanpo2_16610, Hanpo2_96855, Hanpo2_102168, Hanpo2_15212, Hanpo2_96081, Hanpo2_15884, Hanpo2_96725, Hanpo2_16095, Hanpo2_82333, Hanpo2_92383, Hanpo2_16907, Hanpo2_15336, Hanpo2_84591, Hanpo2_13274, Hanpo2_15618, Hanpo2_16609, Hanpo2_16656, Hanpo2_16764

Subsystem: Alanine, aspartate and glutamate metabolism